A compound

Properties:
- Formula: C17H25N3O2S
- Exact mass: 335.1667
- Mol weight: 335.47

This compound is Naratriptan.
KEGG compound C07792

Comment:
- Same as: D08255

Cross-references:
- CAS: 121679-13-8
- PubChem: 9994
- ChEBI: 7478
- J-GLOBAL: J550.688C
